A lipid-related gene of Homo sapiens (LIPID MAPS Proteome Database).

EC Number: 1.3.8.8
Summary: The protein encoded by this gene belongs to the acyl-CoA dehydrogenase family, which is a family of mitochondrial flavoenzymes involved in fatty acid and branched chain amino-acid metabolism. This protein is one of the four enzymes that catalyze the initial step of mitochondrial beta-oxidation of straight-chain fatty acid. Defects in this gene are the cause of long-chain acyl-CoA dehydrogenase (LCAD) deficiency, leading to nonketotic hypoglycemia. [provided by RefSeq, Jul 2008]
Catalytic Activity: Long-chain-acyl-CoA + electron-transfer flavoprotein = long-chain-2,3-dehydroacyl-CoA + reduced electron- transfer flavoprotein.
Cofactor: Name=FAD; Xref=ChEBI
Disease: Acyl-CoA dehydrogenase very long-chain deficiency (ACADVLD) [MIM
Pathway: Lipid metabolism; mitochondrial fatty acid beta- oxidation.
Ptm: Acetylation at Lys-318 and Lys-322 in proximity of the cofactor-binding sites strongly reduces catalytic activity. These sites are deacetylated by SIRT3 (By similarity).
Similarity: Belongs to the acyl-CoA dehydrogenase family.
Subcellular Location: Mitochondrion matrix.
Subunit: Homotetramer.
KEGG pathways: PPAR signaling pathway
Reactome pathways: mitochondrial fatty acid beta-oxidation of unsaturated fatty acids
GO function: acyl-CoA dehydrogenase activity (TAS); fatty-acyl-CoA binding (IEA); flavin adenine dinucleotide binding (IEA); long-chain-acyl-CoA dehydrogenase activity (ISS); palmitoyl-CoA oxidase activity (ISS)
GO process: carnitine catabolic process (ISS); carnitine metabolic process, CoA-linked (ISS); cellular lipid catabolic process (ISS); cellular lipid metabolic process (TAS); fatty acid beta-oxidation (TAS); fatty acid beta-oxidation using acyl-CoA dehydrogenase (ISS); long-chain fatty acid catabolic process (IEA); negative regulation of fatty acid biosynthetic process (ISS); negative regulation of fatty acid oxidation (ISS); oxidation-reduction process (ISS); protein homotetramerization (IEA); regulation of cholesterol metabolic process (ISS); small molecule metabolic process (TAS); temperature homeostasis (ISS)
GO component: cytoplasm (IDA); mitochondrial matrix (TAS); mitochondrial membrane (IEA); mitochondrion (IDA)
Domains: Acyl-CoA dehydrogenase, conserved site; Acyl-CoA dehydrogenase/oxidase C-terminal; Acyl-CoA dehydrogenase/oxidase, N-terminal; Acyl-CoA dehydrogenase/oxidase, N-terminal and middle domain; Acyl-CoA oxidase/dehydrogenase, central domain

The entry described above is ACADL, acyl-CoA dehydrogenase, long chain (Homo sapiens).